The c-MET (mesenchymal–epithelial transition factor) dependent signaling pathway
In the clinic: ongoing clinical trials evaluating c-MET-inhibiting drugs. Neelesh Sharma, et al. Ther Adv Med Oncol. 2011 Nov;3(1 Suppl):S37-S50. PMC3225020, F1

Schematic representation of the c-MET (mesenchymal–epithelial transition factor) dependent signaling pathway. Activation of c-MET results in the recruitment of several SH2-domain-containing signal transducers that in turn activate a number of pathways, including the GRB2–SOS–RAS–RAF–MEK–ERK axis, leading to cell proliferation and invasion []. Strategies to inhibit c-MET signaling have therefore targeted different steps involved in c-MET activation. Ab, antibody; HGF, hepatocyte growth factor.
